Beware of Misdelivery: Multifaceted Role of Retromer Transport in Neurodegenerative Diseases
Beware of Misdelivery: Multifaceted Role of Retromer Transport in Neurodegenerative Diseases. Shun Yoshida, et al. Front Aging Neurosci. 2022;14:897688. PMC9120357, F2

Roles of the retromer machinery in the trafficking and metabolism of AD-related proteins. Endosomal trafficking plays a key role in the processing of APP and the biogenesis of Aβ peptides. Under physiological conditions (left panel), the Aβ peptide is synthesized through the proteolytic cleavage of APP by BACE1 (also known as β-secretase) and γ-secretase on the plasma membrane, early endosomes, and TGN. Retromer complex contributes to the retrograde transport of APP, BACE1, γ-secretase, and related proteins (e.g., SorLA and SorCS1) from endosomes. The SorLA-mediated transport of APP to the plasma membrane requires the support of SNX27. In addition to the endosomal pathway, the retromer might participate in surface recycling of the AMPAR subunit GluA1, thereby modulating synaptic plasticity. In AD brains, in which retromer function is compromised (right panel), APP, BACE1, γ-secretase, and associated proteins accumulate in early endosomes, thereby increasing Aβ production with hypertrophic changes in endosomal compartments. Besides the amyloidogenic pathway, retromer malfunction perturbs the cell surface recycling of GluA1, which may influence on synaptic plasticity. APP, amyloid precursor protein; Aβ, amyloid-β; BACE1, β-APP-cleaving enzyme-1; TGN, trans-Golgi network; SNX sorting nexin; AMPAR, α-amino-3-hydroxy-5-methyl-4-isoxazole propionate receptor; AD, Alzheimer’s Disease.
